Sp7 (Sp7 transcription factor 7)
Mus musculus, PhosphoSitePlus regulatory sites

Protein type: C2H2-type zinc finger protein; DNA-binding; Transcription factor
UniProt: Q8VI67

Modified sites with a known effect (4):
- K55 ubiquitylation: YADLSAPkTMGDAYP | function: protein degradation | process: cell differentiation, inhibited; transcription, induced | note: inhibits BMP signaling | PMID 25818514
- S73 phosphorylation: SSTNGLLsPAGSPPA | function: activity, induced; protein degradation; molecular association, regulation; ubiquitination | process: cell differentiation, inhibited; transcription, altered | protein binding: FBXW7 (induced); p300 (induced); SMARCA4 (induced) | PMID 20682789; 32931083
- S77 phosphorylation: GLLSPAGsPPAPASG | function: activity, induced; protein degradation; molecular association, regulation; ubiquitination | process: cell differentiation, inhibited; transcription, altered | protein binding: FBXW7 (induced); p300 (induced); SMARCA4 (induced) | PMID 20682789; 32931083
- K386 ubiquitylation: GPPPSGPkELGEGRS | function: protein degradation | process: cell differentiation, inhibited; transcription, induced | note: inhibits BMP signaling | PMID 25818514
